Hemoglobin F Disease
Organism: Homo sapiens
Source: DisGeNet, disease

Members (13):
1. CAD, DHODH, EPO, HAMP, HBA2, HBB, HBG1, HBG2, KLF1, LCN2, TFR2, TFRC, UMPS